Reaction: Reduced acceptor (MNXM1102419) + kynurenate (MNXM1113) + O2 (MNXM735438) = 7,8-dihydro-7,8-dihydroxykynurenate (MNXM1535) + Acceptor (MNXM8975)
Not balanced or not checked.
Compounds:
- Reduced acceptor (MNXM1102419; keggC:C00030)
- kynurenate (MNXM1113; chebi:58454), C10H6NO3, charge -1, SMILES O=C([O-])C1=NC2=C(C=CC=C2)C(O)=C1
- O2 (MNXM735438; chebi:15379), O2, charge 0, SMILES O=O
- 7,8-dihydro-7,8-dihydroxykynurenate (MNXM1535; chebi:58015), C10H8NO5, charge -1, SMILES O=C([O-])C1=CC(O)=C2C=CC(O)C(O)C2=N1
- Acceptor (MNXM8975; keggC:C00028)

The same reaction in each source database:
- KEGG: 4-Hydroxy-2-quinolinecarboxylic acid + Reduced acceptor + Oxygen <=> 7,8-Dihydro-7,8-dihydroxykynurenate + Acceptor

Names: kynurenate,acceptor:oxygen oxidoreductase (hydroxylating); kynurenine 7,8-hydroxylase
EC numbers: 1.14.99.2 (kynurenine 7,8-hydroxylase)
Source identifiers: KEGG R03441
MetaNetX MNXR108173
